dopaminergic neuron differentiation enabled by klhdc1 Drer
Organism: Danio rerio
Type: Gene Ontology causal activity model
Gene products: ZDB-GENE-120402-1

Activities in causal order:
1. activity of ZDB-GENE-120402-1 [PMID 33820883]
   occurs in: neural tube [PMID 33820883]
   is causally upstream of or within step 2 (dopaminergic neuron differentiation) [PMID 33820883]

2. dopaminergic neuron differentiation
   occurs in: diencephalon [PMID 33820883]